Compound: Vinblastine sulfate
KEGG compound C11626

Properties
* Formula: C46H58N4O9. H2SO4
* Exact mass: 908.3878
* Mol weight: 909.0526

Comment
* Same as: D01068

Cross-references
* CAS: 143-67-9
* PubChem: 13791
* ChEBI: 9984
* NIKKAJI: J524.971F
